IL-12 signaling pathway(JAK2 TYK2 STAT4) ( IL-12 signaling(JAK2 TYK2 STAT4) )
Source: INOH, through Pathway Commons. Organism: Homo sapiens.
Genes (7): IL12A, IL12B, IL12RB1, IL12RB2, JAK2, STAT4, TYK2
The pairs below are inferred automatically from reactions and complexes. Any citations are for those, not for the pair itself. Where INOH names a whole class, such as kinases, every member is listed, tested or not.

Binary relations derived from the pathway's reactions:
- JAK2 changes the state of IL12RB2 [PMID 10415122, 12805384, 12948519, 15541651, 15722191]; STAT4 [PMID 7638186, 7722452, 9153303, 9890938, 10415122, 11114383 and 16 more].
- TYK2 changes the state of IL12RB2 [PMID 10415122, 12805384, 12948519, 15541651, 15722191]; STAT4 [PMID 7638186, 7722452, 9153303, 9890938, 10415122, 11114383 and 14 more].
- Each of JAK2, TYK2 controls phosphorylation of IL12RB2 [PMID 12805384, 12948519, 15541651, 15722191]; STAT4 [PMID 7638186, 7722452, 9153303, 9890938, 10415122, 11114383 and 10 more].
- Found in complexes with one another: IL12A, IL12B, IL12RB1, IL12RB2, JAK2, TYK2 [PMID 1554639, 1674604, 7527811, 7638186, 7722452, 8943050 and 16 more].
- Found in complexes with one another: IL12RB1, IL12RB2, JAK2, STAT4, TYK2 [PMID 12039028, 12948519, 18238793].